# Cholesterol 7-alpha-monooxygenase (gene CYP7A1, UniProt P22680, HMDBP00502, locus 8q11-q12); also called CYPVII, Cholesterol 7-alpha-hydroxylase, Cytochrome P450 7A1

Organism: Homo sapiens
EC: 1.14.14.26, 1.14.14.23
Location: Peripheral membrane protein; Peripheral membrane protein; Endoplasmic reticulum membrane; Microsome membrane
General function: Involved in monooxygenase activity
Specific function: Catalyzes a rate-limiting step in cholesterol catabolism and bile acid biosynthesis by introducing a hydrophilic moiety at position 7 of cholesterol. Important for cholesterol homeostasis.
Domains: p450 (PF00067)

## Reactions
reaction R01463 (experimental data)
reaction R07372 (experimental data)
reaction R08961 (experimental data)

## Associated metabolites
Cholesterol; 7alpha-Hydroxycholesterol; Heme; NADP; NADPH; Taurocholic acid (PMID 8457195); Oxygen; Water; Hydrogen Ion; 27-Hydroxycholesterol; 7-a,27-Dihydroxycholesterol; Dehydroepiandrosterone; 7a-Hydroxydehydroepiandrosterone; Bile acid

## Pathways
27-Hydroxylase Deficiency (SMP00720); bile acid biosynthesis; Bile secretion (map04976); Cerebrotendinous Xanthomatosis (CTX) (SMP00315); Congenital Bile Acid Synthesis Defect Type II (SMP00314); Congenital Bile Acid Synthesis Defect Type III (SMP00318); Familial Hypercholanemia (FHCA) (SMP00317); PPAR signaling pathway (map03320); Primary bile acid biosynthesis (map00120); Primary bile acid biosynthesis (map00120); Steroid hormone biosynthesis (map00140); Zellweger Syndrome (SMP00316)

## Gene Ontology
Biological process: cellular response to cholesterol; cellular response to glucose stimulus; bile acid biosynthetic process; cellular lipid metabolic process; xenobiotic metabolic process; cholesterol homeostasis; cholesterol catabolic process; regulation of bile acid biosynthetic process
Cellular component: endoplasmic reticulum membrane
Function: electron carrier activity; oxidoreductase activity; transition metal ion binding; catalytic activity; binding; metal ion binding; cation binding; monooxygenase activity; iron ion binding; heme binding; ion binding
Molecular function: electron carrier activity; iron ion binding; cholesterol 7-alpha-monooxygenase activity; heme binding

## References
PMID 15489334, PMID 12721789, PMID 8439551, PMID 2384150, PMID 1610352, PMID 8020987, PMID 1312351, PMID 15796896, PMID 19965590